A KEGG BRITE hierarchy

[Viral infections]
Infections caused by dsDNA-RT viruses
  H00412 Hepatitis B
Infections caused by ssRNA-RT viruses
  H00009 Adult T-cell leukemia
  H00406 Acquired immunodeficiency syndrome (AIDS)
  H01563 HIV infection
Infections caused by dsRNA viruses
  H00975 Rotaviral enteritis
  H02165 Colorado tick fever
Infections caused by +ssRNA viruses
  H00381 Dengue
  H00384 Yellow fever
  H01548 West Nile fever
  H01553 Zika fever
  H00416 Omsk hemorrhagic fever
  H01322 Kyasanur Forest disease
  H01560 Alkhumra hemorrhagic fever
  H01533 Japanese encephalitis
  H02166 Saint Louis encephalitis
  H01536 Murray Valley encephalitis
  H02171 Rocio viral encephalitis
  H00380 Tick-borne viral encephalitis
  H00413 Hepatitis C
  H01540 Chikungunya fever
  H01545 O'nyong-nyong fever
  H01546 Mayaro fever
  H00397 Ross River fever
  H01534 Western equine encephalitis
  H01535 Eastern equine encephalitis
  H01547 Venezuelan equine encephalitis
  H00395 Rubella
  H01419 Middle East respiratory syndrome
  H00402 Severe acute respiratory syndrome
  H02398 COVID-19
  H02442 Common cold
  H00415 Hepatitis E
  H00411 Hepatitis A
  H00376 Acute poliomyelitis
  H00393 Enterovirus infection
  H01327 Herpangina
  H01326 Hand, foot and mouth disease
  H01421 Acute hemorrhagic conjunctivitis
  H02413 Epidemic myalgia
  H01323 Enteritis due to Norovirus
Infections caused by -ssRNA viruses
  H02509 Vesicular stomatitis fever
  H01541 Argentine hemorrhagic fever
  H01542 Bolivian hemorrhagic fever
  H01543 Venezuelan hemorrhagic fever
  H01544 Brazilian hemorrhagic fever
  H00386 Lassa fever
  H01324 Lymphocytic choriomeningitis
  H00389 Hemorrhagic fever with renal syndrome
  H00390 Hantavirus pulmonary syndrome
  H00284 Crimean-Congo hemorrhagic fever
  H01549 Rift Valley fever
  H02164 Sandfly fever
  H01416 Severe fever with thrombocytopenia syndrome
  H02512 Cache Valley virus infection
  H02511 Jamestown Canyon encephalitis
  H01537 La Crosse encephalitis
  H01550 Bunyamwera fever
  H02163 Oropouche fever
  H00283 Ebola disease
  H00405 Marburg disease
  H00391 Henipavirus infection
  H01538 Hendra virus infection
  H01539 Nipah virus infection
  H00394 Measles
  H01696 Subacute sclerosing panencephalitis
  H00400 Parainfluenza infection
  H00396 Mumps
  H01429 Aseptic meningitis
  H01063 Human metapneumovirus infection
  H00401 Respiratory syncytial virus infection
  H00378 Lyssavirus infection
  H00377 Rabies
  H00398 Influenza
  H00399 Avian influenza
  H00414 Hepatitis D
  H00385 South American hemorrhagic fever
  H02173 Arenaviral hemorrhagic fever
Infections caused by dsDNA viruses
  H00371 Adenovirus infection
  H01320 Epidemic keratoconjunctivitis
  H01420 Pharyngoconjunctival fever
  H00387 B virus infection
  H00365 Herpes simplex virus infection
  H00366 Varicella
  H01624 Postherpetic neuralgia
  H00368 Cytomegalovirus infection
  H00369 Exanthema subitum
  H00367 Infectious mononucleosis
  H00041 Kaposi sarcoma
  H01418 Condyloma acuminatum
  H00374 Viral wart
  H00373 Mpox (Monkeypox)
  H00372 Smallpox
  H02351 Cowpox
  H02352 Vaccinia
  H02354 Orf
  H01052 Molluscum contagiosum
  H00370 Progressive multifocal leukoencephalopathy
Infections caused by ssDNA viruses
  H00404 Erythema infectiosum
Infections caused by viruses
  H02162 Viral hepatitis
  H00379 Mosquito-borne viral encephalitis
  H00382 Mosquito-borne viral fever
  H00383 Arthropod-borne viral fever
  H01417 Acute encephalitis
  H01430 Viral gastroenteritis

[Bacterial infections]
Infections caused by enterobacteria
  H00277 Enterohemorrhagic Escherichia coli (EHEC) infection
  H00278 Enteropathogenic Escherichia coli (EPEC) infection
  H00280 Enterotoxigenic Escherichia coli (ETEC) infection
  H01311 Enteroinvasive Escherichia coli (EIEC) infection
  H01312 Enteroaggregative Escherichia coli (EAEC) infection
  H00279 Uropathogenic Escherichia coli (UPEC) infection
  H01313 Escherichia coli meningitis
  H01339 Asymptomatic bacteriuria
  H00111 Typhoid fever
  H00112 Paratyphoid fever
  H00113 Salmonellosis
  H00299 Shigellosis
  H00300 Enterobacter infection
  H00301 Klebsiella infection
  H01415 Donovanosis
  H00302 Citrobacter infection
  H00297 Plague
  H00298 Yersiniosis
  H00303 Serratia infection
  H01343 Pantoea ananatis infection
  H01335 Photorhabdus asymbiotica infection
  H01067 Proteus mirabilis infection
  H01345 Providencia stuartii infection
  H01350 Morganella morganii infection
  H01414 Hafnia alvei infection
  H02626 Kalamiella piersonii infection
Infections caused by other gamma proteobacteria
  H00304 Haemophilus influenzae infection
  H01366 Bacterial conjunctivitis
  H01330 Brazilian purpuric fever
  H00305 Chancroid
  H00306 Pasteurellosis
  H01068 Aggregatibacter aphrophilus infection
  H01317 Aggressive periodontitis
  H01069 Stenotrophomonas maltophilia infection
  H00110 Cholera
  H00307 Vibrio parahaemolyticus infection
  H00308 Vibrio vulnificus infection
  H01070 Vibrio furnissii infection
  H00313 Multidrug-resistant Pseudomonas aeruginosa infection
  H01441 Pseudomonas aeruginosa infection
  H00309 Multidrug-resistant Acinetobacter infection
  H01072 Moraxella catarrhalis infection
  H01073 Shewanella infection
  H00310 Q fever
  H00311 Legionellosis
  H00312 Tularemia
  H01074 Aeromonas infection
Infections caused by beta proteobacteria
  H00314 Meningococcal infection
  H00315 Gonococcal infection
  H01353 Chromobacterium violaceum infection
  H01337 Laribacter hongkongensis infection
  H01080 Ralstonia pickettii infection
  H00316 Glanders
  H00317 Melioidosis
  H00319 Pertussis
  H01066 Bordetella petrii infection
  H01077 Bordetella hinzii infection
  H01083 Bordetella bronchiseptica infection
  H01084 Bordetella holmesii infection
  H01081 Achromobacter xylosoxidans keratitis
  H01373 Achromobacter xylosoxidans infection
Infections caused by epsilon proteobacteria
  H00320 Helicobacter pylori infection
  H01374 Helicobacter cinaedi infection
  H01332 Helicobacter heilmannii infection
  H00321 Campylobacter infection
  H01379 Arcobacter butzleri infection
Infections caused by alpha proteobacteria
  H00322 Epidemic typhus
  H02379 Rickettsialpox
  H00323 Spotted fever
  H01397 Tick-borne lymphadenopathy
  H00324 Scrub typhus
  H01139 Human granulocytic anaplasmosis
  H01141 Human monocytic ehrlichiosis
  H01142 Ehrlichia ewingii infection
  H01140 Sennetsu neorickettsiosis
  H01157 Agrobacterium radiobacter infection
  H00325 Brucellosis
  H01144 Ochrobactrum anthropi infection
  H00326 Bartonellosis
  H00327 Trench fever
  H01147 Methylobacterium infection
  H01148 Caulobacter infection
  H01150 Phenylobacterium infection
  H01151 Brevundimonas infection
  H01164 Paracoccus yeei infection
  H01165 Novosphingobium aromaticivorans infection
  H01166 Sphingomonas paucimobilis infection
  H01167 Granulibacter infection
  H01169 Acetobacter infection
Infections caused by Gram-positive bacteria
  H00328 Anthrax
  H00329 Foodborne Bacillus cereus intoxication
  H01399 Bacillus thuringiensis infection
  H00330 Methicillin-resistant Staphylococcal aureus (MRSA) infection
  H01409 Methicillin-sensitive Staphylococcus aureus (MSSA) infection
  H00331 Vancomycin-resistant Staphylococcal aureus (VRSA) infection
  H01401 Methicillin-resistant Staphylococcus epidermidis (MRSE) infection
  H01176 Uncomplicated urinary tract infection
  H01175 Staphylococcal infection
  H00332 Listeriosis
  H01405 Lactococcus garvieae infection
  H00333 Streptococcal infection
  H01424 Group A streptococcal pharyngitis
  H01515 Scarlet fever
  H01517 Erysipelas
  H01426 Invasive streptococcal disease
  H01321 Pneumococcal disease
  H01423 Penicillin-resistant Streptococcus pneumoniae infection
  H01406 Streptococcus suis infection
  H01443 Viridans group streptococcal infection
  H01041 Aerococcus urinae infection
  H00335 Foodborne Clostridium perfringens intoxication
  H00336 Gas gangrene
  H00337 Tetanus
  H00339 Botulism
  H00338 Pseudomembranous colitis
  H00340 Vancomycin-resistant enterococci infection
  H01444 Enterococcal infection
  H01315 Erysipeloid
  H00341 Mycoplasma pneumonia
  H00388 Non-chlamydial non-gonococcal urethritis
Infections caused by actinobacteria
  H00342 Tuberculosis
  H01472 Multidrug-resistant tuberculosis
  H01458 Nontuberculous mycobacterial infection
  H02029 Mycobacterium avium complex (MAC) pulmonary disease
  H01462 Rapidly growing mycobacteria infection
  H00344 Leprosy
  H01473 Erythema nodosum leprosum
  H01042 Buruli ulcer
  H00343 Diphtheria
  H01051 Corynebacterium ulcerans infection
  H00345 Nocardiosis
  H01451 Actinomycetoma
  H01021 Rhodococcus equi infection
  H01049 Gordonia bronchialis infection
  H01050 Tsukamurella infection
  H00352 Whipple disease
  H01445 Acne vulgaris
  H01446 Propionibacterium acnes infection
  H01411 Saccharomonospora viridis infection
  H01325 Actinomycosis
  H01380 Bacterial vaginosis
Infections caused by chlamydia
  H00349 Trachoma
  H00347 Chlamydia infection
  H00348 Lymphogranuloma venereum
  H00351 Chlamydial pneumonia
  H00350 Psittacosis
  H01064 Simkania negevensis infection
Infections caused by spirochaetes
  H00353 Lyme borreliosis
  H00427 Relapsing fever
  H00354 Syphilis
  H01318 Yaws
  H01530 Pinta
  H01531 Bejel
  H00355 Leptospirosis
  H01454 Colonic spirochetosis
Infections caused by fusobacteria
  H01314 Rat-bite fever
Infections caused by bacteroidetes
  H02076 Bacteroides infection
  H01407 Capnocytophaga ochracea infection
  H01059 Capnocytophaga canimorsus infection
Infections caused by bacteria
  H01442 Septic arthritis
  H01455 Necrotizing fasciitis
  H00334 Bacterial endocarditis
  H01331 Dental caries
  H01408 Periodontal disease
  H01440 Acute necrotizing ulcerative gingivitis
  H01410 Anaerobic infection
  H01422 Carbapenem-resistant bacterial infection

[Fungal infections (mycosis)]
Infections caused by ascomycetes
  H00363 Candidiasis
  H01328 Aspergillosis
  H02393 Talaromycosis
  H01062 Histoplasmosis
  H01501 Blastomycosis
  H01319 Coccidioidomycosis
  H01329 Paracoccidioidomycosis
  H01518 Lobomycosis
  H01316 Dermatophytosis
  H01520 Chromomycosis
  H01499 Sporotrichosis
  H02385 Eumycetoma
  H02392 Scedosporiosis
  H01521 Pneumocystis pneumonia
  H02428 Trichosporonosis
  H02386 Phaeohyphomycosis
Infections caused by basidiomycetes
  H00364 Cryptococcosis
  H01334 Tinea versicolor
Infections caused by other fungi
  H01336 Encephalitozoon infection
  H01503 Zygomycosis
  H02032 Entomophthoramycosis
  H02033 Mucormycosis

[Parasitic infections (protists)]
Infections caused by Amoebozoa
  H00360 Amoebiasis
  H02401 Acanthamoebiasis
Infections caused by Alveolates
  H00361 Malaria
  H01060 Babesiosis
  H00356 Cryptosporidiosis
  H00435 Toxoplasmosis
  H02372 Cystoisosporiasis
  H02373 Sarcocystosis
  H01087 Balantidiasis
Infections caused by Stramenopiles
  H02374 Blastocystosis
Infections caused by Euglenozoa
  H00357 African trypanosomiasis
  H00358 Chagas disease
  H00359 Leishmaniasis
Infections caused by Heterolobosea
  H02399 Primary amoebic meningoencephalitis (PAM)
Infections caused by Metamonada
  H00812 Trichomoniasis
  H01089 Dientamoebiasis
  H00362 Giardiasis
Infections caused by Ichthyosporea
  H02400 Rhinosporidiosis

[Parasitic infections (animals)]
Infections caused by nematodes
  H01086 Lymphatic filariasis
  H02028 Filariasis
  H01104 Loiasis
  H01061 Mansonelliasis
  H01043 Onchocerciasis
  H01056 Toxocariasis
  H01058 Anisakiasis
  H01090 Ascariasis
  H01137 Baylisascariasis
  H01044 Dracunculiasis
  H01091 Enterobiasis
  H01057 Gnathostomiasis
  H01092 Hookworm disease
  H02403 Angiostrongyliasis
  H02405 Oesophagostomiasis
  H02406 Syngamosis
  H02407 Trichostrongyliasis
  H01100 Strongyloidiasis
  H02404 Capillariasis
  H01099 Trichinosis
  H01046 Trichuriasis
  H01055 Giant kidney worm infection
  H02408 Dipylidiasis
  H02409 Dicrocoeliasis
Infections caused by flat worms
  H01045 Schistosomiasis
  H01093 Paragonimiasis
  H01048 Liver fluke disease
  H01610 Clonorchiasis
  H01628 Opisthorchiasis
  H01617 Foodborne trematodiasis
  H01153 Human echinococcosis
  H01047 Cysticercosis
  H01152 Taenia saginata infection
  H01138 Hymenolepiasis
  H01014 Sparganosis
  H01085 Diphyllobothriasis
Infections caused by arthropods
  H01519 Scabies
  H01098 Pentastomiasis
  H01178 Myiasis
  H01179 Tungiasis
  H02416 Cimicosis
  H01054 Pediculosis
  H02423 Phthiriasis

This hierarchy is Genome-based Classification of Infectious Diseases.
KEGG BRITE hierarchy br08401
